Pathway: S-adenosyl-L-methionine biosynthesis
Organism: Photobacterium profundum (strain SS9)

Class: Amino-acid biosynthesis

Sub-pathway: S-adenosyl-L-methionine from L-methionine
Step 1 of 1: S-adenosylmethionine synthase, gene metK (PBPRA3134), UniProt Q6LMM8, EC 2.5.1.6
  L-methionine + ATP + H2O = S-adenosyl-L-methionine + phosphate + diphosphate [RHEA:21080]
  Cofactors: Mg(2+), K(+)
  Location: Cytoplasm
  Evidence for the pathway: by sequence model
